# Protein sirB2 (sirB2, b1213, UniProt Q46755)

Organism: Escherichia coli K-12 MG1655
General function: plasma membrane

## Gene Ontology
Function: integral component of membrane; plasma membrane